Type: synthetic organic, approved drug

Targets:
1. ribonucleotide reductase catalytic subunit M1 [RRM1] (inhibitor, inhibition; pIC50 3.8; human; PMID 15670581)
2. ribonucleotide reductase regulatory subunit M2 [RRM2] (inhibitor, inhibition; pIC50 3.8; human; PMID 15670581)

Ligand: hydroxyurea